N-[2-(carboxylatoamino)-1,2-bis(1H-indol-3-yl)ethyl]carbamate (cpd35927) in ModelSEED biochemistry

formula C22H18N4O4, charge 0, mass 400.393; SMILES [NH2+]=C(C(=O)[O-])C(c1c[nH]c2ccccc12)C(C(=[NH2+])C(=O)[O-])c1c[nH]c2ccccc12; InChIKey CKBGWXPNAUCVQQ-UHFFFAOYSA-N

Synonyms: 2,5-diiminio-3,4-bis(1H-indol-3-yl)hexanedioate; 2,5-diimino-3,4-bis(indol-3-yl)hexanedioic acid dizwitterion; indole-3-pyruvate imine dimer

MetaCyc CPD-19471; ChEBI 133928

Formed in:
- NH3 + H+ + chromopyrrolate => N-[2-(carboxylatoamino)-1,2-bis(1H-indol-3-yl)ethyl]carbamate (rxn41038)
- H2O2 + 2 2-imino-3-(indol-3-yl)propanoate => 2 H2O + N-[2-(carboxylatoamino)-1,2-bis(1H-indol-3-yl)ethyl]carbamate (rxn48071)
Consumed in:
- N-[2-(carboxylatoamino)-1,2-bis(1H-indol-3-yl)ethyl]carbamate <=> CO2 + NH3 + protodeoxyviolaceinate (rxn46259)